Transcobalamin-2 (gene TCN2, UniProt P20062, HMDBP01735, locus 22q12.2); also called TC II, TC-2, TCII, Transcobalamin II

Organism: Homo sapiens
Type: transporter
Location: Secreted
General function: Involved in cobalamin binding
Specific function: Primary vitamin B12-binding and transport protein. Delivers cobalamin to cells
Domains: Cobalamin_bind (PF01122)

Associated metabolites
Cyanocobalamin (PMID 15640468, 16820193, 17068171, 16894458, 16047053); Cobalt; Cobalamin

Gene Ontology
Function: cobalamin binding; binding; vitamin binding
Process: transport; establishment of localization; vitamin transport; cobalamin transport

References
PMID 15489334, PMID 10591208, PMID 15461802, PMID 1708393, PMID 8439564, PMID 7742531, PMID 3782074, PMID 8443384, PMID 11159542